1-Amino-1-deoxy-scyllo-inositol
KEGG compound C01214
Also called: scyllo-Inosamine

Properties:
  Formula: C6H13NO5
  Exact mass: 179.0794
  Mol weight: 179.17

Reactions:
  L-Glutamine + 2,4,6/3,5-Pentahydroxycyclohexanone <=> 2-Oxoglutaramate + 1-Amino-1-deoxy-scyllo-inositol (R02781, EC 2.6.1.50)
  ATP + 1-Amino-1-deoxy-scyllo-inositol <=> ADP + 1-Amino-1-deoxy-scyllo-inositol 4-phosphate (R03384, EC 2.7.1.65)

Pathways:
  Streptomycin biosynthesis (map00521)
  Biosynthesis of secondary metabolites (map01110)

Cross-references:
  PubChem: 4436
  ChEBI: 16181
  J-GLOBAL: J783.484E
